Caption: Mechanism of action of cytotoxic lymphocyte associated protein 4 (CTLA-4) and programmed cell death protein 1 (PD-1) and its ligands (PD-L1) (Brahmer et al., ; Topalian et al., ; Tsai and Hsu, ). CTLA-4 plays role in de novo immune stimulation during antigen priming by antigen presenting cells (APCs), macrophages and dendritic cells (DCs). Following antigen exposure, CTLA-4 is expressed on T cells and competes with CD 28 for binding at B7 (B7-1/CD 80 and B7-2/CD 86) on APCs. This generates inhibitory signals for T-cells which shuts off antigen priming by APCs in the tumor draining lymph nodes. CTLA-4 inhibitors namely ipilimumab and tremelimumab restores antigen priming by blocking CTLA-4 on T cells. On the other hand PD-1/PD-L1 axis plays important role in the adaptive resistance by tumors cells against host immune system. PD-1 is expressed on immune cells like T-cells, B-cells and monocytes. The expression of PD-L1 is upregulated on tumor cells and APCs in response to interferon gamma secreted from activated T-cells via activation of JAK2/STAT3 pathway. PDL-2 is also a ligand for PD-1 and is exclusively expressed on DCs. Engagement of PD-L1/L2 by PD-1 inhibits proliferation, migration and effector functions of T-cells. This effect is blunted by PD-1 inhibitors (pembrolizumab and nivolumab) and PD-L1 inhibitors (atezolizumab, durvalumab and avelumab).
Paper: Emerging Therapies in the Management of Advanced-Stage Gastric Cancer. Vivek Kumar, et al. Front Pharmacol. 2018;9:404. PMC6146175, F2
Pathway figure: Mechanism of action of cytotoxic lymphocyte associated protein 4 (CTLA-4) and programmed cell death protein 1 (PD-1) and its ligands (PD-L1) (Brahmer et al., ; Topalian et al., ; Tsai and Hsu, )
